Reduction, Plasma 17beta-estradiol concentrations leads to disrupted, ovarian cycle
Key event relationship 392, AOP-Wiki
Upstream event: Reduction, Plasma 17beta-estradiol concentrations
Downstream event: disrupted, ovarian cycle

Part of:
- Aromatase (Cyp19a1) reduction leading to impaired fertility in adult female (AOP 7)

Description:
The development and the function of the female reproductive tract depends upon hormone concentrations and balance. Changes in this fine-tuned hormonal machinery may result in reproductive system dysfunction (e.g. menstrual cycle irregularities, impaired fertility, endometriosis, polycystic ovarian syndrome). Ovarian estrogen is the major component of negative and positive feedback for pituitary release of gonadotrophic hormones; therefore abnormal alterations in the estradiol levels result in irregularities of the ovarian cycle.

Biological plausibility:
Estrogens are crucial for female and male fertility, as proved by the severe reproductive defects observed when their synthesis (Simpson, 2004), (Schomberg et al., 1999) are blocked. As a secreted hormone, estradiol modulates the structure and function of female reproductive tissues, such as the uterus and oviduct. Estradiol is also one of the principal determinants of pituitary neuron functioning and is critical in enabling these cells to exhibit fluctuating patterns of biosynthetic and secretory activity and to generate the preovulatory surge of luteinising hormone (LH) (Hillier, 1985). Estradiol also contributes to cyclical variations in sexual female behaviour. Suppression of estradiol levels results in increased serum follicle stimulating hormone (FSH) levels and an absence of LH surges necessary for ovulation (Everett, 1961), (Davis, Maronpot, & Heindel, 1994) and changes the length of the cycle (Eldridge et al., 1994).

Empirical evidence:
A disruption of cycling caused by xenobiotic treatment can induce changes of length of the phases or cause an irregular pattern with cycles of extended duration and/or impact on ovulation. Measurements of serum estradiol reflect primarily the activity of the ovaries. As such, they are useful in the detection of baseline estrogen in irregularities of ovarian cycle.
Suppressed levels of estradiol were found to impact on ovulation (Davis et al., 1994) and cycle duration (Hirosawa, Yano, Suzuki, & Sakamoto, 2006), (Eldridge et al., 1994), (Davis et al., 1994). Table 1 summarises common classes of chemicals shown to cause cycle irregularities through modulation of the hormonal balance.
Compound class | species | KE: Reduced E2 | KE: Ovarian cycle irregularities | Reference
Phthalates (DEHP) | rat | Reduced serum E2 | prolonged the estrous cycle, anovulation (3000 mg/kg/day) | (Davis et al., 1994)
Phthalates (DEHP) | rat | Reduced serum E2; FSH, pitutiary FSH, LH | irregular estrous cycles, prolongation of the cycle | (Takai et al., 2009)
Phthalates (DEHP) | rat | decreased E2 levels in estrus increased levels in diestrus | alters the estrous cycle | (Laskey & Berman, 1993)
Phthalates (DEHP) | rat | Reduced serum E2; FSH, pituitary FSH and LH | continuous diestrus stage | (Hirosawa et al., 2006)
Chlorotriazines (trazine) | rat | reduced plasma E2 by 63% and 88% at does 100 or 300 mg/kg ,respectively) | cycle lengthening, and increase in days spent in estrus and decrease in proestrus (100 or 300 mg/kg) | (Eldridge et al., 1994)
Phenols (4-tert-octylphenol) | rat | Progesterone elevated | Decreased number of cycles, diestrus was extended | (Laws, 2000)
Phthalates (DEHP) | sheep | Progesterone elevated | Increased mean cycle length, Short cycles (dose-dependent) | (Herreros et al., 2013)
Phthalates (DEHP) | rat | | Deficit in growing follicles and corpora lutea | (Schilling, K., Deckardt. K., Gembardt, Chr., and Hildebrand, 1999)
dioxins | rat | | Prolonged diestrus | (Li, Johnson, & Rozman, 1995);
Table 1 Summary of the empirical evidence supporting KER. Estradiol (E2), luteinising hormone (LH) and follicle stimulating hormone (FSH).

Uncertainties and inconsistencies:
The impact on the ovarian cycle may result from defect in hypothalamic-pituitary-gonadal (HPG) axis signalling, other than by alteration of estradiol level. Table 1 shows some chemicals which impact on other hormones and cause irregularities of ovarian cycle.

Taxonomic applicability:
See Table 1.

References:
Davis, B J, R R Maronpot, and J J Heindel. 1994. “Di-(2-Ethylhexyl) Phthalate Suppresses Estradiol and Ovulation in Cycling Rats.” Toxicology and Applied Pharmacology 128 (2) (October): 216–23. doi:10.1006/taap.1994.1200.
Eldridge, J C, D G Fleenor-Heyser, P C Extrom, L T Wetzel, C B Breckenridge, J H Gillis, L G Luempert, and J T Stevens. 1994. “Short-Term Effects of Chlorotriazines on Estrus in Female Sprague-Dawley and Fischer 344 Rats.” Journal of Toxicology and Environmental Health 43 (2) (October): 155–67. doi:10.1080/15287399409531912.
Everett, J. W. 1961. “The Mammalian Female Reproductive Cycle and Its Controlling Mechanisms.” Sex and Internal Secretions I.
Herreros, Maria a, Antonio Gonzalez-Bulnes, Silvia Iñigo-Nuñez, Ignacio Contreras-Solis, Jose M Ros, and Teresa Encinas. 2013. “Toxicokinetics of di(2-Ethylhexyl) Phthalate (DEHP) and Its Effects on Luteal Function in Sheep.” Reproductive Biology 13 (1) (March): 66–74. doi:10.1016/j.repbio.2013.01.177.
Hillier, S G. 1985. “Sex Steroid Metabolism and Follicular Development in the Ovary.” Oxford Reviews of Reproductive Biology 7 (January): 168–222.
Hirosawa, Narumi, Kazuyuki Yano, Yuko Suzuki, and Yasushi Sakamoto. 2006. “Endocrine Disrupting Effect of Di-(2-Ethylhexyl)phthalate on Female Rats and Proteome Analyses of Their Pituitaries.” Proteomics 6 (3) (February): 958–71. doi:10.1002/pmic.200401344.
Laskey, J.W., and E. Berman. 1993. “Steroidogenic Assessment Using Ovary Culture in Cycling Rats: Effects of Bis (2-Diethylhexyl) Phthalate on Ovarian Steroid Production.” Reproductive Toxicology 7 (1) (January): 25–33. doi:10.1016/0890-6238(93)90006-S.
Laws, S. C. 2000. “Estrogenic Activity of Octylphenol, Nonylphenol, Bisphenol A and Methoxychlor in Rats.” Toxicological Sciences 54 (1) (March 1): 154–167. doi:10.1093/toxsci/54.1.154.
Li, X, D C Johnson, and K K Rozman. 1995. “Effects of 2,3,7,8-Tetrachlorodibenzo-P-Dioxin (TCDD) on Estrous Cyclicity and Ovulation in Female Sprague-Dawley Rats.” Toxicology Letters 78 (3) (August): 219–22.
Schilling, K., Deckardt. K., Gembardt, Chr., and Hildebrand, B. 1999. “Di-2-Ethylhexyl Phthalate – Two-Generation Reproduction Toxicity Range-Finding Study in Wistar Rats. Continuos Dietary Administration.”
Schomberg, D W, J F Couse, A Mukherjee, D B Lubahn, M Sar, K E Mayo, and K S Korach. 1999. “Targeted Disruption of the Estrogen Receptor-Alpha Gene in Female Mice: Characterization of Ovarian Responses and Phenotype in the Adult.” Endocrinology 140 (6) (June): 2733–44. doi:10.1210/endo.140.6.6823.
Simpson, Evan R. 2004. “Models of Aromatase Insufficiency.” Seminars in Reproductive Medicine 22 (1) (February): 25–30. doi:10.1055/s-2004-823024.
Takai, Ryo, Shuji Hayashi, Junpei Kiyokawa, Yoshika Iwata, Saori Matsuo, Masami Suzuki, Keiji Mizoguchi, Shuichi Chiba, and Toshiaki Deki. 2009. “Collaborative Work on Evaluation of Ovarian Toxicity. 10) Two- or Four-Week Repeated Dose Studies and Fertility Study of Di-(2-Ethylhexyl) Phthalate (DEHP) in Female Rats.” The Journal of Toxicological Sciences 34 Suppl 1 (I) (January): SP111–9.